GGA1 (SGD:S000002766)
Organism: Saccharomyces cerevisiae S288C
Type: Gene Ontology causal activity model

Annotated activities:
- GGA1 acts in Golgi to endosome transport [PMID 15039776]
- GGA1 acts in protein transport to vacuole involved in ubiquitin-dependent protein catabolic process via the multivesicular body sorting pathway [PMID 15039776]
- GGA1 acts in Golgi to vacuole transport [PMID 10747088]
- GGA1 has ubiquitin binding [PMID 20150893]
Other statements:
- GGA1 (located in cytosol) [PMID 26928762]
- GGA1 (located in trans-Golgi network) [PMID 10747088]